RHEA:70439: an N(3)-methyl-2'-deoxycytidine in double-stranded DNA + 2-oxoglutarate + O2 = a 2'-deoxycytidine in double-stranded DNA + formaldehyde + succinate + CO2 + H(+)

Left side:
- an N(3)-methyl-2'-deoxycytidine in double-stranded DNA: GENERIC:14237; reactive part 3-methyl dCMP residue (CHEBI:139075)
- 2-oxoglutarate [2-oxoglutarate(2−)]: CHEBI:16810; formula C5H4O5, charge -2; SMILES O=C([O-])CCC(=O)C(=O)[O-]
- O2 [dioxygen]: CHEBI:15379; formula O2, charge 0; SMILES O=O
Right side:
- a 2'-deoxycytidine in double-stranded DNA: GENERIC:17070; reactive part dCMP residue (CHEBI:85452)
- formaldehyde: CHEBI:16842; formula CH2O, charge 0; SMILES C=O
- succinate [succinate(2−)]: CHEBI:30031; formula C4H4O4, charge -2; SMILES O=C([O-])CCC(=O)[O-]
- CO2 [carbon dioxide]: CHEBI:16526; formula CO2, charge 0; SMILES O=C=O
- H(+) [hydron]: CHEBI:15378; formula H, charge 1; SMILES [H+]
Reaction SMILES (left to right): *O[C@H]1C[C@H](N2C=CC(N)=[N+](C)C2=O)O[C@@H]1COP(*)(=O)[O-].O=C([O-])CCC(=O)C(=O)[O-].O=O>>*O[C@H]1C[C@H](N2C=CC(N)=NC2=O)O[C@@H]1COP(*)(=O)[O-].[H]C([H])=O.O=C([O-])CCC(=O)[O-].O=C=O.[H+]
Status: approved, chemically balanced.
Gene Ontology function: GO:0035516 broad specificity oxidative DNA demethylase activity
Cross-references: EcoCyc RXN-18738; MetaCyc RXN-18738
Specific form of: a methylated nucleobase within DNA + 2-oxoglutarate + O2 = a nucleobase within DNA + formaldehyde + succinate + CO2 (RHEA:30299)

Enzymes curated in Swiss-Prot (3 proteins, 3 organisms):
- Homo sapiens (Human): ALKBH2, DNA oxidative demethylase ALKBH2 (Q6NS38; physiological direction left-to-right; experimental; PMID:16174769)
- Mus musculus (Mouse): Alkbh2, DNA oxidative demethylase ALKBH2 (Q6P6J4; physiological direction left-to-right; experimental; PMID:16642038, PMID:18519673)
- Bos taurus (Bovine): ALKBH2, DNA oxidative demethylase ALKBH2 (Q58DM4; physiological direction left-to-right; by similarity)

Literature: PMID:16174769
